A compound

Properties
Formula: C3H6BrNO4
Exact mass: 198.9480
Mol weight: 199.99

Classification
Pesticides > Pesticides > Fungicides > Others

The compound described above: Bronopol
KEGG compound C13034

Comment
Same as: D01577

Cross-references
CAS: 52-51-7
PubChem: 583423
ChEBI: 31306
